6-methylpretetramide 4-monooxygenase / 4-hydroxy-6-methylpretetramide 12a-monooxygenase
KEGG ortholog K14252
Symbol: oxyL
EC: 1.14.13.232, 1.14.13.233

Reactions catalysed:
4-Hydroxy-6-methylpretetramide + NADPH + Oxygen + H+ <=> 4-Keto-anhydrotetracycline + NADP+ + H2O (R05462)
6-Methylpretetramide + 2 NADPH + 2 H+ + 2 Oxygen <=> 4-Keto-anhydrotetracycline + 2 NADP+ + 2 H2O (R09190)

Pathways:
Tetracycline biosynthesis (map00253)
Biosynthesis of type II polyketide products (map01057)
Metabolic pathways (map01100)
Biosynthesis of secondary metabolites (map01110)

Modules:
Tetracycline/oxytetracycline biosynthesis, pretetramide => tetracycline/oxytetracycline (M00780)
Chlortetracycline biosynthesis, pretetramide => chlortetracycline (M00823)

Functional classification:
KEGG Orthology (KO) > Brite Hierarchies > Protein families: metabolism > Polyketide biosynthesis proteins
Enzymes > 1. Oxidoreductases > 1.14  Acting on paired donors, with incorporation or reduction of molecular oxygen > 1.14.13  With NADH or NADPH as one donor, and incorporation of one atom of oxygen into the other donor > 1.14.13.232  6-methylpretetramide 4-monooxygenase
Enzymes > 1. Oxidoreductases > 1.14  Acting on paired donors, with incorporation or reduction of molecular oxygen > 1.14.13  With NADH or NADPH as one donor, and incorporation of one atom of oxygen into the other donor > 1.14.13.233  4-hydroxy-6-methylpretetramide 12a-monooxygenase
Polyketide biosynthesis proteins > Polyketide tailoring proteins > Oxygenase

Cross-references:
COG: COG0654

References:
Zhang W et al. Engineered biosynthesis of a novel amidated polyketide, using the malonamyl-specific initiation module from the oxytetracycline polyketide synthase. Appl Environ Microbiol 72:2573-80 (2006) doi:10.1128/AEM.72.4.2573-2580.2006
Zhang W et al. Identifying the minimal enzymes required for anhydrotetracycline biosynthesis. J Am Chem Soc 130:6068-9 (2008) doi:10.1021/ja800951e
Wang P et al. Identification of OxyE as an ancillary oxygenase during tetracycline biosynthesis. Chembiochem 10:1544-50 (2009) doi:10.1002/cbic.200900122
